TRNA-queuosine biosynthesis in Parabacteroides distasonis (strain ATCC 8503 / DSM 20701 / CIP 104284 / JCM 5825 / NCTC 11152)

Class: tRNA modification

Member: S-adenosylmethionine:tRNA ribosyltransferase-isomerase, gene queA (BDI_2405), UniProt A6LEL6, EC 2.4.99.17
  7-aminomethyl-7-carbaguanosine(34) in tRNA + S-adenosyl-L-methionine = epoxyqueuosine(34) in tRNA + adenine + L-methionine + 2 H(+) [RHEA:32155]
  Location: Cytoplasm
  Evidence for the pathway: by sequence model
Member: NADPH-dependent 7-cyano-7-deazaguanine reductase, gene queF (BDI_3913), UniProt A6LIT0, EC 1.7.1.13
  7-aminomethyl-7-carbaguanine + 2 NADP(+) = 7-cyano-7-carbaguanine + 2 NADPH + 3 H(+) [RHEA:13409]
  Location: Cytoplasm
  Function: Catalyzes the NADPH-dependent reduction of 7-cyano-7-deazaguanine (preQ0) to 7-aminomethyl-7-deazaguanine (preQ1).
  Evidence for the pathway: by sequence model
